Possible Homo sapiens genes, matched automatically to the figure's text: APC, GC, ITPKC, CA1

Caption: Functional significance of itpkc_3 on ITPKC mRNA and Ca2+/NFAT pathway. (A) Effect of itpkc_3 C allele on splicing of ITPKC pre mRNA. The C allele of itpkc_3 reduces splicing efficiency of IPTKC premRNA. mRNAs harboring unspliced intron 1 cannot be translated properly and will be degraded early by nonsense-mediated decay mechanism. (B) Proposed role of ITPKC as a negative regulator of Ca2+/NFAT pathway. When the T-cell receptor (TCR) is bound by antigen/MHC complex on antigen presenting cells (APCs), adaptor molecules and kinases are recruited and phospholipse C-γ1 (PLC-γ1) is activated by phosphorylation of its tyrosine residue. IP3 and diacylglycerol (DAG), another second messenger molecule, are generated by hydrolysis of phosphatidylinositol 3,4-bisphosphate (PIP2) by activated PLC-γ1. IP3 binds to its receptor expressed on endoplasmic reticulum (ER) membrane and causes the release of Ca2+ into the cytoplasm. Then depletion of Ca2+ store in ER evokes a process termed as store operated Ca2+ entry in which extracellular Ca2+ enters through calcium release-activated Ca2+ channels on the plasma membrane. Recent advances in research identified the role of stromal interaction molecule (STIM) as a sensor of Ca2+ in ER and ORAI as a calcium release-activated Ca2+ channel. Cytoplasmic Ca2+ binds calmodulin, which in turn activates calcineurin, a calmodulin-dependent phosphatase. Activated calcineurin dephosphorylate NFAT in the cytoplasm and lead nuclear translocation of NFAT. NFAT in the nucleus drives transcription of genes important in T cell activation as a homodimer or heterodimer with other transcription factors. AP1 is one of the transcription partners of NFAT, which is activated by a signal from TCR mediated by DAG (72–74). Reactions and amounts of molecules increased by the effect of itpkc_3 C alleles were represented by red characters and arrows and those reduced by blue, respectively. [Ca2+]i: intracellular free Ca2+ concentration. Reprinted with permission from Onouchi Y. Molecular Genetics of Kawasaki Disease. Pediatric Research 65(5 Part 2):46R–54R, 2009.
Paper: Kawasaki Disease: Novel Insights into Etiology and Genetic Susceptibility. Anne H. Rowley. Annu Rev Med. ;62:69-77. PMC3021097, F2
Pathway figure: Functional significance of itpkc_3 on ITPKC mRNA and Ca2+/NFAT pathway
